Data on one enzyme class from the literature (BRENDA)
Reaction: ipecoside + H2O = ipecoside aglycone + D-glucose
Natural substrates and products in Carapichea ipecacuanha: 1beta(R)-6-O-methyl-N-deacetylipecoside + H2O -> 1beta(R)-6-O-methyl-N-deacetylipecoside aglycone + D-glucose (the enzyme is involved in alkaloid biosynthesis) [Nomura 2008]; 1beta(R)-N-deacetylipecoside + H2O -> 1beta(R)-N-deacetylipecoside aglycone + D-glucose (the 1beta(R)-epimer N-deacetylipecoside is the precursor mainly of ipecoside and alangiside, the alkaloidal glucosides having a beta-configuration) [Nomura 2008]; ipecoside + H2O -> ipecoside aglycone + D-glucose (the enzyme is involved in alkaloid biosynthesis) [Nomura 2008]
Substrates and products in Carapichea ipecacuanha: 1alpha(S)-6-O-methyl-N-deacetylisoipecoside + H2O -> 1alpha(S)-6-O-methyl-N-deacetylisoipecoside aglycone + D-glucose (kcat/KM is 16.3% of the value for 1beta(R)-N-deacetylipecoside) [Nomura 2008]; 1alpha(S)-N-deacetylisoipecoside + H2O -> 1alpha(S)-N-deacetylisoipecoside aglycone + D-glucose (kcat/KM is 16.9% of the value for 1beta(R)-N-deacetylipecoside) [Nomura 2008]; 1beta(R)-6-O-methyl-N-deacetylipecoside + H2O -> 1beta(R)-6-O-methyl-N-deacetylipecoside aglycone + D-glucose (kcat/KM is 90.5% of the value for 1beta(R)-N-deacetylipecoside) [Nomura 2008]; 1beta(R)-N-deacetylipecoside + H2O -> 1beta(R)-N-deacetylipecoside aglycone + D-glucose (IpeGlu1 preferentially hydrolyzes glucosidic Ipecac alkaloids except for their lactams, but shows poor or no activity toward other substrates, including terpenoid-indole alkaloid glucosides. IpeGlu1 activity is extremely poor toward 7-O-methyl and 6,7-O,O-dimethyl derivatives. However, 6-O-methyl derivatives are hydrolyzed as efficiently as non-methylated substrates. IpeGlu1 accepts both 1alpha(S)-N-deacetylisoipecoside and 1beta(R)-N-deacetylipecoside epimers as substrate with preference of 1beta(R)-epimer to 1alpha(S)-epimer; product: spontaneous transitions of the highly reactive aglycon. A possible mechanism is as follows: the hemiacetal aglycon forms a dialdehyde by ring opening, and the N-atom attacks the carbolyl group of the aldehyde, followed by dehydration to form an iminium cation which is considered to tautomerize to the enamine form) [Nomura 2008]; ipecoside + H2O -> ipecoside aglycone + D-glucose (kcat/KM is 5.2fold higher than the value for 1beta(R)-N-deacetylipecoside) [Nomura 2008]; no activity with raucaffricine. IpeGlu1 does not accept the lactams, demethylisoalangiside and demethylalangiside, as substrate [Nomura 2008]; vincoside + H2O -> vincoside aglycone + D-glucose (kcat/KM is 11.1% of the value for 1beta(R)-N-deacetylipecoside) [Nomura 2008]
Inhibitors (-) in Carapichea ipecacuanha: Ag+ (1 mM, 23% inhibition) [Nomura 2008]; Co2+ (1 mM, 14% inhibition) [Nomura 2008]; Cu2+ (1 mM, 50% inhibition) [Nomura 2008]; Fe2+ (1 mM, 54% inhibition) [Nomura 2008]; Mg2+ (1 mM, 20% inhibition) [Nomura 2008]; Mn2+ (1 mM, 14% inhibition) [Nomura 2008]; EDTA and 2-mercaptoethanol do not affect the activity [Nomura 2008]; Ni2+ (1 mM, 19% inhibition) [Nomura 2008]; Zn2+ (1 mM, 36% inhibition) [Nomura 2008]
KM in Carapichea ipecacuanha: 0.1 mM for ipecoside (pH 5.0, 30°C) [Nomura 2008]; 0.29 mM for vincoside (pH 5.0, 30°C) [Nomura 2008]; 0.32 mM for 1beta(R)-N-deacetylipecoside (pH 5.0, 30°C) [Nomura 2008]; 0.39 mM for 1beta(R)-6-O-methyl-N-deacetylipecoside (pH 5.0, 30°C) [Nomura 2008]; 1.3 mM for 1alpha(S)-6-O-methyl-N-deacetylisoipecoside (pH 5.0, 30°C) [Nomura 2008]; 5.8 mM for 1alpha(S)-N-deacetylisoipecoside (pH 5.0, 30°C) [Nomura 2008]
kcat in Carapichea ipecacuanha: 6.4 s-1 for vincoside (pH 5.0, 30°C) [Nomura 2008]; 18.7 s-1 for 1alpha(S)-6-O-methyl-N-deacetylisoipecoside (pH 5.0, 30°C) [Nomura 2008]; 28.2 s-1 for 1beta(R)-N-deacetylipecoside (pH 5.0, 30°C) [Nomura 2008]; 31.1 s-1 for 1beta(R)-6-O-methyl-N-deacetylipecoside (pH 5.0, 30°C) [Nomura 2008]; 51.6 s-1 for ipecoside (pH 5.0, 30°C) [Nomura 2008]; 86.3 s-1 for 1alpha(S)-N-deacetylisoipecoside (pH 5.0, 30°C) [Nomura 2008]
kcat/KM in Carapichea ipecacuanha: 14.4 mM-1 s-1 for 1alpha(S)-6-O-methyl-N-deacetylisoipecoside (pH 5.0, 30°C) [Nomura 2008]; 14.9 mM-1 s-1 for 1alpha(S)-N-deacetylisoipecoside (pH 5.0, 30°C) [Nomura 2008]; 22.1 mM-1 s-1 for vincoside (pH 5.0, 30°C) [Nomura 2008]; 79.7 mM-1 s-1 for 1beta(R)-6-O-methyl-N-deacetylipecoside (pH 5.0, 30°C) [Nomura 2008]; 88.1 mM-1 s-1 for 1beta(R)-N-deacetylipecoside (pH 5.0, 30°C) [Nomura 2008]; 516 mM-1 s-1 for ipecoside (pH 5.0, 30°C) [Nomura 2008]
Localisation in Carapichea ipecacuanha: cytosol [Nomura 2008]
Source tissue in Carapichea ipecacuanha: root [Nomura 2008]; shoot [Nomura 2008]
Subunits in Carapichea ipecacuanha: x * 61800, calculated from sequence [Nomura 2008]
Molecular weight in Carapichea ipecacuanha: 61800 Da (calculated from sequence) [Nomura 2008]
pH optimum in Carapichea ipecacuanha: 5 (substrate: 1alpha(S)-N-deacetylisoipecoside or 1beta(R)-N-deacetylipecoside) [Nomura 2008]
Temperature optimum in Carapichea ipecacuanha: 30 °C (assay at) [Nomura 2008]; 55-60 °C [Nomura 2008]
pI in Carapichea ipecacuanha: 6.26 (calculated from sequence) [Nomura 2008]
Cloning in Carapichea ipecacuanha: recombinant IpeGlu1 is efficiently expressed in a soluble protein fraction in Eschericha coli PlusS strain, more than 50% of the expressed protein is precipitated as an inclusion body [Nomura 2008]
Purification in Carapichea ipecacuanha: N-terminal His-tagged IpeGlu1 enzyme is purified to homogeneity from the soluble protein fraction by metal chelation chromatography [Nomura 2008]

Enzyme: EC 3.2.1.B16: ipecoside beta-D-glucosidase.
Class: Hydrolases > Glycosylases > Glycosidases, i.e. enzymes that hydrolyse O- and S-glycosyl compounds
Synonyms: Ipecac alkaloid beta-D-glucosidase, IpeGlu1
MetaCyc pathways: emetine biosynthesis
Protein in Carapichea ipecacuanha: GLU1 (B6ZKM3) [Nomura 2008]
Names used in Carapichea ipecacuanha: Ipecac alkaloid beta-D-glucosidase [Nomura 2008]; IpeGlu1 [Nomura 2008]

References:
[Nomura 2008] Nomura, T.; Quesada, A.L.; Kutchan, T.M. The new beta-D-glucosidase in terpenoid-isoquinoline alkaloid biosynthesis in Psychotria ipecacuanha (2008), J. Biol. Chem., 283, 34650-34659.